MNXR173799: UDP-N-acetyl-D-glucosamine:protein-O-beta-N-acetyl-D-glucosaminyl transferase

Reaction: UDP + H(+) + [Protein]-3-O-(N-acetyl-D-glucosaminyl)-L-threonine = UDP-N-acetyl-alpha-D-glucosamine + [Protein]-L-threonine
Mass and charge balanced.
EC numbers: 2.4.1.255 (protein O-GlcNAc transferase)

The same reaction in each source database:
- ModelSEED rxn16521 (UDP-N-acetyl-D-glucosamine:protein-O-beta-N-acetyl-D-glucosaminyl transferase; R09677): UDP-N-acetylglucosamine + [Protein]-L-threonine = UDP + [Protein]-3-O-(N-acetyl-D-glucosaminyl)-L-threonine
